S‐adenosylmethionine (SAM) biosynthesis and metabolism
S‐adenosylmethionine: A metabolite critical to the regulation of autophagy. Yang Ouyang, et al. Cell Prolif. 2020;53(11):e12891. PMC7653241, F1

S‐adenosylmethionine (SAM) biosynthesis and metabolism. Methionine (Met) is converted into SAM by MAT in an ATP‐dependent process. SAM is linked to four key metabolic pathways: transmethylation, transsulphuration, polyamine synthesis and 5′‐deoxyadenosyl 5′‐radical–mediated biochemical transformations. In transmethylation, SAM donates its methyl group to many substrates, including DNA, RNA and proteins, which are catalysed by specific methyltransferases (MTs). After transmethylation reactions, SAM is converted to S‐adenosylhomocysteine (SAH), which is hydrolysed by a reversible enzyme called SAH hydrolase (AHCY) to form homocysteine (Hcy) and adenosine. Hcy has two fates: to be remethylated to regenerate Met or to enter the transsulphuration pathway. In transsulphuration, Hcy is first converted to cystathionine and then to cysteine (Cys) and α‐ketobutyrate, catalysed by the enzyme cystathionine β‐synthase (CBS). Then, Cys is converted to various sulphur‐containing molecules, including glutathione (GSH), taurine, hydrogen sulphide (H2S) and sulphate (SO4), which is catalysed by the enzyme cystathionase (CSE). Both CBS and CSE require vitamin B6 as a cofactor. α‐Ketobutyrate is converted to succinyl‐CoA, which is metabolized in the mitochondria. Hcy is remethylated to regenerate Met via two routes: the MS pathway and the betaine homocysteine S‐methyltransferase (BHMT) pathway. In the MS pathway, 5‐methyltetrahydrofolate (MTHF) donates a methyl group to Hcy, which requires folate and vitamin B12. In the BHMT route, Hcy uses betaine as a methyl donor. In polyamine synthesis, SAM is first decarboxylated to form decarboxylated SAM (dcSAM). Then, putrescine uses dcSAM as a propylamine donor, which is transformed to spermidine (SPD) and spermine (SPM), yielding 5′‐methylthioadenosine (MTA) as a by‐product. MTA is used to regenerate methionine through the methionine salvation pathway. In 5′‐deoxyadenosyl 5′‐radical–mediated biochemical transformations, SAM initiates various radical chemical reactions, which are catalysed by a large family of SAM radical enzymes. These enzymes share a CX3CX2C motif forming a characteristic [4Fe‐4S] cluster. SAM is converted to [4Fe‐4S]‐methionine and a 5′‐deoxyadenosyl 5′‐radical through binding to the [4Fe‐4S] cluster

Possible Homo sapiens genes, matched automatically to the figure's text: HLA-DRB1, AHCY, CBS
